Automatic matches of the figure's words to Homo sapiens gene names (unchecked): RUNX1, GATA1, MECOM, B3GALNT1, B4GALT4, OGA, FUT7, FUT9, ST3GAL6, MYB

Caption: Biosynthetic pathway of GSLs with related genes encoding for the GTs involved in the biosynthesis. The three main GSL groups of globosides, (neo)lacto-series, and gangliosides are highlighted in pink, purple, and blue, respectively. GTs that showed a positive correlation with a relevant GSL group or glycosylation trait are given in red. TFs in the boxes showed a positive correlation with the corresponding group of GSL glycans. Double arrows imply the further elongation of GSLs.
Paper: Glycosphingolipid-Glycan Signatures of Acute Myeloid Leukemia Cell Lines Reflect Hematopoietic Differentiation. Di Wang, et al. J Proteome Res. 2022 Apr 1;21(4):1029-1040. PMC8981326, F5
Pathway figure: Glycosphingolipid-Glycan Signatures of Acute Myeloid Leukemia Cell Lines Reflect Hematopoietic Differentiation
